Esaxerenone (JAN/INN)
KEGG drug D10892

Properties:
  Formula: C22H21F3N2O4S
  Exact mass: 466.1174
  Mol weight: 466.47

Efficacy:
  Antihypertensive, Aldosterone antagonist

Targets:
  NR3C2 (MR)

Pathways of the targets:
  Aldosterone-regulated sodium reabsorption (hsa04960)

Metabolism:
  Enzyme: CYP3A

Interactions:
  Drug interaction

Class:
  Cardiovascular agent
  DG03231  Antihypertensive
  DG01676  Aldosterone antagonist
  Metabolizing enzyme substrate
  DG01633  CYP3A/CYP3A4 substrate

Classification:
  Therapeutic category of drugs in Japan > 2  Agents affecting individual organs > 21  Cardiovascular agents > 214  Antihypertensives > 2149  Others
  Drug groups > Cardiovascular agent > DG03231  Antihypertensive > DG01676  Aldosterone antagonist
  Drug groups > Metabolizing enzyme substrate > DG01633  CYP3A/CYP3A4 substrate
  Drug classes > Cardiovascular agent > DG01676  Aldosterone antagonist
  Drug classes > Cardiovascular agent > DG03231  Antihypertensive
  Target-based classification of drugs > Nuclear receptors > Estrogen like receptors > 3-Ketosteroid receptor > NR3C2 (MR)
  New drug approvals in Japan [br08318.html] > Drugs with new active ingredients
  New drug approvals in the USA, Europe and Japan [br08328.html] > Approval dates by FDA, EMA and PMDA
  Drug metabolizing enzymes and transporters [br08309.html] > Drug metabolizing enzymes

Comment:
  Therapeutic category: 2149
  Product: D10892<JP>

Cross-references:
  CAS: 1632006-28-0
  PubChem: 336445210
  PDB-CCD: E6R[PDBj]
